MNXR193373: reaction in the MetaNetX namespace

Reaction: 3-amino-2,4-dihydroxybenzoyl-CoA + a thiocarboxylated [sulfur-carrier protein with a C-terminal Gly-Gly] + H2O = 3-amino-2,4-dihydroxybenzoylsulfanide + a sulfur-carrier protein with a C-terminal Gly-Gly + CoA
Not balanced or not checked.
EC numbers: 2.8.1

The same reaction in each source database:
- MetaCyc RXN-21737: a thiocarboxylated [sulfur-carrier protein with a C-terminal Gly-Gly] + 3-amino-2,4-dihydroxybenzoyl-CoA + H2O => 3-amino-2,4-dihydroxybenzoylsulfanide + coenzyme A + a sulfur-carrier protein with a C-terminal Gly-Gly + 2 H+
